MNXR180757: digalactosyl-diacylglycerol galactohydrolase (18:2(9Z,12Z)/16:0)

Reaction: D-galactose + Monogalactosyldiacylglycerol (1-(9Z,12Z)-octadecadienoyl,2-hexadecanoyl, 18:2(9Z,12Z)/16:0) = Digalactosyldiacylglycerol (1-(9Z,12Z)-octadecadienoyl,2-hexadecanoyl, 18:2(9Z,12Z)/16:0) + H2O
Not balanced or not checked.
Compounds:
- D-galactose (MNXM1108176; chebi:4139), C6H12O6, charge 0, SMILES OC[C@H]1OC(O)[C@H](O)[C@@H](O)[C@H]1O
- Monogalactosyldiacylglycerol (1-(9Z,12Z)-octadecadienoyl,2-hexadecanoyl, 18:2(9Z,12Z)/16:0) (MNXM146293; biggM:mgdg1829Z12Z160)
- Digalactosyldiacylglycerol (1-(9Z,12Z)-octadecadienoyl,2-hexadecanoyl, 18:2(9Z,12Z)/16:0) (MNXM146276; biggM:dgdg1829Z12Z160)
- H2O (WATER; mnx:WATER), H2O, charge 0, SMILES [H]O[H]

The same reaction in each source database:
- ModelSEED rxn34903 (digalactosyl-diacylglycerol galactohydrolase (18:2(9Z,12Z)/16:0); R_DGDGGH1829Z12Z160): H2O + Digalactosyldiacylglycerol (1-(9Z,12Z)-octadecadienoyl,2-hexadecanoyl, 18:2(9Z,12Z)/16:0) = Galactose + Monogalactosyldiacylglycerol (1-(9Z,12Z)-octadecadienoyl,2-hexadecanoyl, 18:2(9Z,12Z)/16:0)
